Profiling of Serum Metabolites of Acute Intermittent Porphyria and Asymptomatic HMBS Mutation Carriers
Profiling of Serum Metabolites of Acute Intermittent Porphyria and Asymptomatic HMBS Mutation Carriers. Chia-Ni Lin, et al. Cells. 2021 Oct;10(10):2579. PMC8533736, F4

Putative metabolic pathway based on serum metabolic profiling results. Baseline serum metabolic profiles differ between normal participants and AIP patients, including amino acids, sphingomyelins, glycerophospholipids, and markers for urea cycle, TCA cycle, glycine, and creatinine synthesis. In AIP patients, the levels of branched-chain amino acids (BCAA: Valine, Leucine, Isoleucine), and aromatic amino acids (AAA: Tryptophan, Tyrosine), were significantly lower (indicated by light blue arrows); levels of the sphingomyelin (SM) (C16:0, C24:0, C24:1), phosphatidylcholine diacyl (C32:1, C36:1, C36:3), and LysoPC in the one-carbon metabolism pathway were higher (indicated by red arrows). Alterations in glycine synthesis, creatinine metabolism, and urea cycle were evident from the elevated levels of serine, sarcosine, glycine, urea, citrulline, ornithine, and aspartate in AIP patients (indicated by red arrows). Blue horizontal bar indicates no difference. Unlabeled metabolites were not quantified in this study.
